# CYSTEINE_BIOSYNTHESIS_I

Organism: Arabidopsis thaliana
Source: PlantGSEA

cysteine biosynthesis I

Genes (14):
- AT1G55880 (Pyridoxal-5'-phosphate-dependent enzyme family protein)
- ATSERAT3;1 (Trimeric LpxA-like enzymes superfamily protein)
- CS26 (cysteine synthase 26)
- CYSD1 (cysteine synthase D1)
- CYSD2 (cysteine synthase D2)
- DES1 (L-cysteine desulfhydrase 1)
- OASA1 (O-acetylserine (thiol) lyase (OAS-TL) isoform A1)
- OASA2 (O-acetylserine (thiol) lyase (OAS-TL) isoform A2)
- OASB (O-acetylserine (thiol) lyase B)
- OASC (O-acetylserine (thiol) lyase isoform C)
- SERAT1;1 (serine acetyltransferase 1;1)
- SERAT2;1 (serine acetyltransferase 2;1)
- SERAT2;2 (serine acetyltransferase 2;2)
- SERAT3;2 (serine acetyltransferase 3;2)

Collection: other
